Stipitatonate (cpd01411) in ModelSEED biochemistry

formula C9H3O6, charge -1, mass 207.0; SMILES O=C1OC(=O)c2c([O-])cc(=O)c(O)cc21; InChIKey IECSWTFJOUGQFO-UHFFFAOYSA-M

Synonyms: 7-hydroxy-1,3,6-trioxo-1H,3H,6H-cyclohepta[c]furan-4-olate; 7-hydroxy-1,3,6-trioxo-3,6-dihydro-1H-cyclohepta[c]furan-4-olate

KEGG C02080; MetaCyc CPD-45; ChEBI 57775

Formed in:
- NADPH + O2 + H+ + stipitaldehydate => 2 H2O + NADP + Stipitatonate (rxn42936)
Consumed in:
- H2O + Stipitatonate => CO2 + H+ + Stipitatate (rxn02656, EC 4.1.1.60)